Pathway figure: Disease-specific tissue glycosylation
Paper: Glycobiology of rheumatic diseases. Theresa Kissel, et al. Nat Rev Rheumatol. 2022 Nov 23 ;19(1):28-43. PMC9684870, F3
Possible Homo sapiens genes, matched automatically to the figure's text: POMT1, CCL2, APC

Caption: a, The N-glycome of the synovial fibroblast is rich in high-mannose and short di-antennary glycans with differential terminal sialylation in both health and disease states. In rheumatoid arthritis (RA), TNF stimulates the downregulation of β-galactoside α-2,6-sialyltransferase 1 (ST6Gal1), resulting in reduction of surface sialylation and a molecular switch to a more pro-inflammatory synovial fibroblast phenotype. Desialylated synovial fibroblast surface glycans may interact with galectin-3 (Gal-3), inducing the secretion of pro-inflammatory cytokines (IL-6, CCL2), which in turn upregulate TNF expression and thus the desialylation of the synovial fibroblast surface (in a vicious cycle). b, Abnormal glomerulus tissue glycosylation in systemic lupus erythematosus. Accumulation of mannose N-glycans is the result of a deficient complex-N-glycosylation pathway characterized by downregulation of expression of α-mannosidase II (α-Man II) and promotion of O-mannosylation by upregulation of expression of protein O-mannosyl-transferase 1 (POMT1). Mannose-enriched N-glycans are typically found on the surface of pathogens and can therefore trigger activation of antigen-presenting cells (APCs) by mannose glycan-binding receptors such as dendritic cell-specific intercellular adhesion molecule-3-grabbing non-integrin (DC-SIGN), ultimately leading to a loss of self-tolerance. GlcNAcT, N-acetylglucosamine transferase.
